tetrahydropalmatine
Rattus norvegicus, Comparative Toxicogenomics Database, MeSH C014215

Tetrahydropalmatine binds to protein:
- Drd3 (PMID 17361394)

Interactions in context:
- tetrahydropalmatine inhibits the reaction [[Oxygen deficiency co-treated with Glucose deficiency] results in increased expression of AR mRNA] (PMID 37606869)
- tetrahydropalmatine inhibits the reaction [[Oxygen deficiency co-treated with Glucose deficiency] results in increased expression of ESR1 mRNA] (PMID 37606869)
- tetrahydropalmatine inhibits the reaction [[Oxygen deficiency co-treated with Glucose deficiency] results in increased expression of PPARG mRNA] (PMID 37606869)

Effects on cell and tissue processes:
- tetrahydropalmatine inhibits the reaction [retrorsine results in increased cell death], in Hepatocytes, Cells, Cultured (PMID 24799337)
- tetrahydropalmatine inhibits the reaction [Oxaliplatin results in decreased cellular metabolic process], in Ganglia, Spinal, Neurons, Cells, Cultured (PMID 34252480)
- tetrahydropalmatine results in decreased import into cell, in Ganglia, Spinal, Neurons, Cells, Cultured (PMID 34252480)
- tetrahydropalmatine results in decreased import into cell, in Ganglia, Spinal, Neurons, Cells, Cultured, Mitochondria (PMID 34252480)
- [tetrahydropalmatine results in decreased import into cell] which results in decreased import of Oxaliplatin, in Ganglia, Spinal, Neurons, Cells, Cultured (PMID 34252480)
- [tetrahydropalmatine results in decreased import into cell] which results in decreased import of Oxaliplatin, in Ganglia, Spinal, Neurons, Cells, Cultured, Mitochondria (PMID 34252480)
- tetrahydropalmatine inhibits the reaction [[Oxygen deficiency co-treated with Glucose deficiency] results in increased negative regulation of cell growth], in Myocytes, Cardiac (PMID 37606869)
- tetrahydropalmatine inhibits the reaction [Oxaliplatin results in increased response to cold], in Foot (PMID 34252480)
- tetrahydropalmatine results in decreased xenobiotic transport, in Ganglia, Spinal, Neurons, Cells, Cultured (PMID 34252480)
- tetrahydropalmatine results in decreased xenobiotic transport, in Ganglia, Spinal, Neurons, Cells, Cultured, Mitochondria (PMID 34252480)
- tetrahydropalmatine results in decreased xenobiotic transport, in Ganglia, Spinal, Neurons (PMID 34252480)
- [tetrahydropalmatine results in decreased xenobiotic transport] which results in decreased import of Oxaliplatin, in Ganglia, Spinal, Neurons, Cells, Cultured (PMID 34252480)
- [tetrahydropalmatine results in decreased xenobiotic transport] which results in decreased import of Oxaliplatin, in Ganglia, Spinal, Neurons, Cells, Cultured, Mitochondria (PMID 34252480)
- [tetrahydropalmatine results in decreased xenobiotic transport] which results in decreased import of Oxaliplatin, in Ganglia, Spinal, Neurons (PMID 34252480)
